EC 3.1.1.7: acetylcholinesterase (BRENDA) (part 2 of 17)

Griffiths, G.; Pritchard, D.I. Purification and biochemical characterization of acetylcholinesterase (AChE) from the excretory/secretory products of Trichostrongylus colubriformis (1994), Parasitology, 108, 579-586.
Organisms: Trichostrongylus colubriformis
Substrates and products: acetylcholine iodide + H2O -> acetate + choline iodide
Localisation: soluble
Molecular weight: 80000 Da (gel filtration); 189000 Da (gel filtration)

Nichol, C.P.; Roufogalis, B.D. Influence of associated lipid on the properties of purified bovine erythrocyte acetylcholinesterase (1991), Biochem. Cell Biol., 69, 154-162.
Organisms: Bos taurus
Substrates and products: acetylcholine iodide + H2O -> acetate + choline iodide
Source tissue: erythrocyte
Subunits: dimer (2 * 77000, SDS-PAGE)
Molecular weight: 77000 Da (2 * 77000, SDS-PAGE); 145000 Da (non-denaturing PAGE)

Biagioni, S.; Bevilacqua, P.; Scarsella, G.; Vignoli, A.L.; Augusti-Tocco, G. Characterization of acetylcholinesterase secretion in neuronal cultures and regulation by high K+ and soluble factors from target cells (1995), J. Neurochem., 64, 1528-1535.
Organisms: Gallus gallus
Protein: chicken
Natural substrates and products: acetylcholine + H2O -> ? (inactivation of transmitter substance operating in cholinergic neurotransmission)
Substrates and products: acetylcholine iodide + H2O -> acetate + choline iodide
Source tissue: spinal cord

Salceda, R.; Martinez, M.T. Characterization of acetylcholinesterase and butyrylcholinesterase activities in retinal chick pigment epithelium during development (1992), Exp. Eye Res., 54, 17-22.
Organisms: Gallus gallus
Protein: chicken
Natural substrates and products: acetylcholine + H2O -> ? (inactivation of transmitter substance operating in cholinergic neurotransmission)
Substrates and products: acetylthiocholine + H2O -> thiocholine + acetate; butyrylthiocholine + H2O -> butyrate + thiocholine
Localisation: microsome; mitochondrion
Source tissue: retina
Temperature optimum: 22 °C (assay at)

Liao, J.; Boschetti, N.; Mortensen, V.; Jensen, S.P.; Koch, C.; Norgaard-Petersen, B.; Brodbeck, U. Characterization of salt-soluble forms of acetylcholinesterase from bovine brain (1994), J. Neurochem., 63, 1446-1453.
Organisms: Bos taurus
Natural substrates and products: acetylcholine + H2O -> ? (inactivation of transmitter substance operating in cholinergic neurotransmission)
Source tissue: brain
Post-translational modification: side-chain modification (glycoprotein)

Hussein, A.S.; Grigg, M.E.; Selkirk, M.E. Nippostrongylus brasiliensis: characterisation of a somatic amphiphilic acetylcholinesterase with properties distinct from the secreted enzymes (1999), Exp. Parasitol., 91, 144-150.
Organisms: Nippostrongylus brasiliensis
Substrates and products: acetylthiocholine + H2O -> thiocholine + acetate
Inhibitors (-): 1,5-Bis(4-allyldimethylammonium phenyl)pentan-3-one
KM: 0.128 mM for acetylthiocholine (nonamphiphilic form 1)

Schmidt-Dannert, C.; Kalisz, H.M.; Safarik, I.; Schmid, R.D. Improved properties of bovine erythrocyte acetylcholinesterase, isolated by papain cleavage (1994), J. Biotechnol., 36, 231-237.
Organisms: Bos taurus
Substrates and products: acetylcholine iodide + H2O -> acetate + choline iodide
Specific activity: 372 µmol/min/mg
Source tissue: erythrocyte
Post-translational modification: side-chain modification (glycoprotein); side-chain modification (glycolipid anchor)

Kryger, G.; Harel, M.; Giles, K.; Toker, L.; Velan, B.; Lazar, A.; Kronman, C.; Barak, D.; Ariel, N.; Shafferman, A.; Silman, I.; Sussman, J.L. Structures of recombinant native and E202Q mutant human acetylcholinesterase complexed with the snake-venom toxin fasciculin-II (2000), Acta Crystallogr. Sect. D, D56, 1385-1394.
Organisms: Homo sapiens
Post-translational modification: glycoprotein N-glycosylation site at N350
Variants: E202Q mutation does not significantly perturb the architecture of the active center
Molecular weight: 60000 C-terminally truncated form, SDS-PAGE
Crystal structure: wild-type enzyme and E202Q mutant, complexed with fasciculin-II
Purification: C-terminally truncated form

Li, F.; Han, Z. Purification and characterization of acetylcholinesterase from cotton aphid (Aphis gossypii Glover) (2002), Arch. Insect Biochem. Physiol., 51, 37-45.
Organisms: Aphis gossypii, Eremothecium gossypii
Protein: cotton aphid [Aphis gossypii, Eremothecium gossypii]
Natural substrates and products: acetylcholine + H2O -> choline + acetate [Aphis gossypii]
Inhibitors (-): eserine [Aphis gossypii]; methamidophos [Aphis gossypii]; primicarb [Aphis gossypii]
Molecular weight: 63500 Da (3 forms, SDS-PAGE) [Aphis gossypii]
pH optimum: 7.2 [Aphis gossypii]
Temperature optimum: 25 °C [Aphis gossypii]

Schallreuter, K.U.; Elwary, S.M.A.; Gibbons, N.C.J.; Rokos, H.; Wood, J.M. Activation/deactivation of acetylcholinesterase by H2O2: more evidence for oxidative stress in vitiligo (2004), Biochem. Biophys. Res. Commun., 315, 502-508.
Organisms: Homo sapiens
Protein: vitiligo patients with almost absent acetylcholinesterase
Activators (+): H2O2 (1 mM inhibits, 0.001 mM increases activity 2fold)
Inhibitors (-): H2O2 (1 mM significantly inhibits, 0.001 mM increases activity 2fold)
Localisation: perinuclear space
Source tissue: epidermis; skin

Walsh, S.B.; Dolden, T.A.; Moores, G.D.; Kristensen, M.; Lewis, T.; Devonshire, A.L.; Williamson, M.S. Identification and characterization of mutations in housefly (Musca domestica) acetylcholinesterase involved in insecticide resistance (2001), Biochem. J., 359, 175-181.
Organisms: Musca domestica
Protein: ache (Q95P20) (housefly, variants insensitive to organophosphate and carbmate insecticides)
Substrates and products: acetylthiocholine iodide + H2O -> thiocholine iodide + acetate
Inhibitors (-): azamethiphos (insecticide); bendiocarb (insecticide); dichlorvos (insecticide); malaoxon (insecticide)
KM: 0.044 mM for acetylthiocholine iodide (F327Y mutant, 25°C, pH 7.5); 0.056 mM for acetylthiocholine iodide (G262A/F327Y mutant, 25°C, pH 7.5); 0.075 mM for acetylthiocholine iodide (V180L mutant, 25°C, pH 7.5); 0.084 mM for acetylthiocholine iodide (V180L/F327Y mutant, 25°C, pH 7.5); 0.129 mM for acetylthiocholine iodide (V180L/G262A/F327Y mutant, 25°C, pH 7.5); 0.15 mM for acetylthiocholine iodide (wild-type enzyme, 25°C, pH 7.5); 0.153 mM for acetylthiocholine iodide (V180L/G262A mutant, 25°C, pH 7.5); 0.205 mM for acetylthiocholine iodide (G262A mutant, 25°C, pH 7.5); 0.21 mM for acetylthiocholine iodide (G365A mutant, 25°C, pH 7.5); 0.267 mM for acetylthiocholine iodide (G262V/F327Y mutant, 25°C, pH 7.5); 1.8 mM for acetylthiocholine iodide (G262V mutant, 25°C, pH 7.5)
Variants: F327Y (mutation results in resistance to insecticides, the addition of G365A, G262A, G262V and V180L mutation has an additive effect); G262A (mutation results in resistance to insecticides, the addition of G365A, G262V, F327Y and V180L mutation has an additive effect); G262A/F327Y (mutation results in resistance to insecticides, the addition of G365A, G262V, and V180L mutation has an additive effect); G262V (mutation results in strong resistance to insecticides, the addition of G365A, G262A, F327Y and V180L mutation has an additive effect); G262V/F327Y (mutation results in resistance to insecticides, the addition of G365A, G262A, G262V, F327Y and V180L mutation has an additive effect); G365A (mutation results in resistance to insecticides, the addition of G262A, G262V, F327Y and V180L mutation has an additive effect); V180L (mutation results in resistance to insecticides, the addition of G365A, G262A, G262V and F327Y mutation has an additive effect); V180L/F327Y (mutation results in resistance to insecticides, the addition of G365A, G262A and G262V mutation has an additive effect); V180L/G262A (mutation results in resistance to insecticides, the addition of G365A, G262V and F327Y mutation has an additive effect); V180L/G262A/F327Y (mutation results in resistance to insecticides, the addition of G365A and G262V mutation has an additive effect)

Kovarik, Z.; Radic, Z.; Berman, H.A.; Simeon-Rudolf, V.; Reiner, E.; Taylor, P. Acetylcholinesterase active centre and gorge conformations analysed by combinatorial mutations and enantiomeric phosphonates (2003), Biochem. J., 373, 33-40.
Organisms: Mus musculus
Protein: Ache (P21836)
Substrates and products: acetylcholine + H2O -> choline + acetate
Inhibitors (-): 3,3-dimethylbutyl methylphosphonyl thiocholine; Acetylcholine (substrate inhibition); cycloheptyl methylphosphonyl thiocholine (SP and RP enantiomers); isopropyl methylphosphonyl thiocholine (SP and RP enantiomers)
KM: 0.047 mM for Acetylcholine (wild-type, pH 7, 22°C); 0.069 mM for Acetylcholine (Y337A/F295L/F297I mutant, pH 7, 22°C); 0.076 mM for Acetylcholine (F295A/Y337A mutant, pH 7, 22°C); 0.1 mM for Acetylcholine (F295L/Y337A mutant, pH 7, 22°C); 0.1 mM for Acetylcholine (Y337A/E202Q/F295A mutant, pH 7, 22°C); 0.15 mM for Acetylcholine (Y337A/F295L/Y338A mutant, pH 7, 22°C); 0.15 mM for Acetylcholine (Y337A/F338A mutant, pH 7, 22°C); 0.19 mM for Acetylcholine (Y337A/F295A/F297A mutant, pH 7, 22°C); 0.34 mM for Acetylcholine (F297I/Y337A mutant, pH 7, 22°C)
kcat: 0.017 s-1 for Acetylcholine (F295A/Y337A mutant, pH 7, 22°C); 0.7 s-1 for Acetylcholine (F295L/Y337A mutant, pH 7, 22°C); 0.97 s-1 for Acetylcholine (Y337A/E202Q/F295A mutant, pH 7, 22°C); 16.9 s-1 for Acetylcholine (F297I/Y337A mutant, pH 7, 22°C); 18.3 s-1 for Acetylcholine (Y337A/F295A/F297A mutant, pH 7, 22°C); 23.3 s-1 for Acetylcholine (F297I/Y337A mutant, pH 7, 22°C); 25 s-1 for Acetylcholine (Y337A/F295L/F297I mutant, pH 7, 22°C); 33.33 s-1 for Acetylcholine (F295A/Y337A mutant, pH 7, 22°C); 65 s-1 for Acetylcholine (Y337A/F338A mutant, pH 7, 22°C); 66.67 s-1 for Acetylcholine (F295L/Y337A mutant, pH 7, 22°C); 250 s-1 for Acetylcholine (wild-type, pH 7, 22°C)
Variants: F295A/Y337A (mutant retains hydrolytic activity); F295L/Y337A (mutant retains hydrolytic activity); F297I/Y337A (increased inhibition by RP-cycloheptyl methylphosphonyl thiocholine); Y337A/E202Q/F295A (mutant retains hydrolytic activity); Y337A/F295A/F297A (4fold increased Km); Y337A/F295L/F297I (mutant retains hydrolytic activity); Y337A/F295L/Y338A (no substrate inactivation); Y337A/F338A (mutant retains hydrolytic activity)
Subunits: monomer (truncated enzyme)
Cloning: truncated at position 548

Cohen, O.; Kronman, C.; Velan, B.; Shafferman, A. Amino acid domains control the circulatory residence time of primate acetylcholinesterases in rhesus macaques (Macaca mulatta) (2004), Biochem. J., 378, 117-128.
Organisms: Bos taurus, Homo sapiens, Macaca mulatta
Protein: Q67BC1, Q67BC2 (Q67BC1: exon 2; rhesus macaque; Q67BC1: exon 3; rhesus macaque; Q67BC1: exon 4; rhesus macaque; Q67BC1: exon 6; rhesus macaque; Q67BC2: exon 5; rhesus macaque) [Macaca mulatta]
Natural substrates and products: pivotal role in the cholinergic system, rapid termination of nerve impulse transmission [Homo sapiens, Bos taurus, Macaca mulatta]
Substrates and products: acetylthiocholine + H2O -> thiocholine + acetate [Homo sapiens, Bos taurus, Macaca mulatta]
Post-translational modification: glycoprotein [Macaca mulatta]; glycoprotein (four N-glycans) [Bos taurus]; glycoprotein (three N-glycans) [Homo sapiens]; sialoprotein [Homo sapiens, Bos taurus, Macaca mulatta]
Stability: circulatory retention of heterologous AChE in non-human primates is dependent on sialic acid content of the enzyme, AChE without sialic acid residues is rapidly eliminated from the circulation. [Homo sapiens]; circulatory retention of heterologous AChE in non-human primates is dependent on sialic acid content of the enzyme. AChE without sialic acid residues is rapidly eliminated from the circulation. [Bos taurus]
Cloning: expressed in HEK-293 cells [Homo sapiens, Bos taurus]

Boeck, A.T.; Schopfer, L.M.; Lockridge, O. DNA sequence of butyrylcholinesterase from the rat: expression of the protein and characterization of the properties of rat butyrylcholinesterase (2002), Biochem. Pharmacol., 63, 2101-2110.
Organisms: Rattus norvegicus
Substrates and products: acetylthiocholine + H2O -> thiocholine + acetate (best substrate)
Inhibitors (-): 1,5-bis(4-allyldimethylammoniumphenyl)-pentan-3-one dibromide (i.e. BW284c51, complete inhibition)
Source tissue: serum

Dvir, H.; Jiang, H.L.; Wong, D.M.; Harel, M.; Chetrit, M.; He, X.C.; Jin, G.Y.; Yu, G.L.; Tang, X.C.; Silman, I.; Bai, D.L.; Sussman, J.L. X-ray structures of Torpedo californica acetylcholinesterase complexed with (+)-huperzine A and (-)-huperzine B: Structural evidence for an active site rearrangement (2002), Biochemistry, 41, 10810-10818.
Organisms: Tetronarce californica
Protein: ache (P04058)
Substrates and products: acetylcholine + H2O -> choline + acetate
Inhibitors (-): (+)-huperzine A (synthetic enantiomer of the anti-Alzheimer drug (-)-huperzine A and of its natural homologue (-)-huperzine B, interacts with the anionic subsite of the active site); (-)-huperzine A (anti-Alzheimer drug); (-)-huperzine B
Ki: 0.175 mM for (-)-huperzine A (pH 7, 25°C); 0.334 mM for (-)-huperzine B (pH 7, 25°C); 4.3 mM for (+)-huperzine A (pH 7, 25°C)
Crystal structure: complexed with (-)-huperzine B and (+)-huperzine A

Bar-On, P.; Millard, C.B.; Harel, M.; Dvir, H.; Enz, A.; Sussman, J.L.; Silman, I. Kinetic and structural studies on the interaction of cholinesterases with the anti-Alzheimer drug Rivastigmine (2002), Biochemistry, 41, 3555-3564.
Organisms: Drosophila melanogaster, Homo sapiens, Tetronarce californica
Protein: ache (P04058) [Tetronarce californica]
Substrates and products: acetylthiocholine + H2O -> thiocholine + acetate [Drosophila melanogaster, Homo sapiens, Tetronarce californica]
Inhibitors (-): (-)-S-3-[1-(dimethylamino)ethyl]phenol (competitive reversible inhibitor) [Tetronarce californica]; rivastigmine (trade name: Exelon, carbamylates the enzyme, enzyme reactivates spontaneous at a slow rate) [Drosophila melanogaster]; rivastigmine (trade name: Exelon, carbamylates the enzyme, enzyme reactivates spontaneously at a slow rate) [Homo sapiens]; rivastigmine (trade name: Exelon, carbamylates the enzyme, 10% spontaneous reactivation after 48 h) [Tetronarce californica]; SDZ 212-712 (optical isomer of rivastigmine) [Drosophila melanogaster]
Ki: 0.0005 mM for (-)-S-3-[1-(dimethylamino)ethyl]phenol (pH 7.5, 25°C) [Tetronarce californica]
Crystal structure: complex with rivastigmine or (-)-S-3-[1-(dimethylamino)ethyl]phenol, hanging drop vapor diffusion method [Tetronarce californica]

Johnson, J.L.; Cusack, B.; Davies, M.P.; Fauq, A.; Rosenberry, T.L. Unmasking tandem site interaction in human acetylcholinesterase. Substrate activation with a cationic acetanilide substrate (2003), Biochemistry, 42, 5438-5452.
Organisms: Homo sapiens
Reaction and mechanism: acetylcholine + H2O = choline + acetate (mechanism)
Substrates and products: 3-(acetamido)-N,N,N-trimethylanilinum + H2O -> ? (ATMA); acetylthiocholine + H2O -> thiocholine + acetate
Activators (+): acetylthiocholine (substrate activiation below 1 mM is only seen in W86F mutant but not in wild-type or D74G mutant)
Inhibitors (-): acetylthiocholine (substrate inhibition above 1 mM)
KM: 0.047 mM for 3-(acetamido)-N,N,N-trimethylanilinum (pH 8)
Variants: D74G (shows no substrate activation); W86F (shows substrate activation at low concentration and substrate inhibition at high concentrations)
Purification: W86F and D74G mutant

Kovarik, Z.; Radic, Z.; Berman, H.A.; Simeon-Rudolf, V.; Reiner, E.; Taylor, P. Mutant cholinesterases possessing enhanced capacity for reactivation of their phosphonylated conjugates (2004), Biochemistry, 43, 3222-3229.
Organisms: Mus musculus
Substrates and products: acetylthiocholine + H2O -> thiocholine + acetate
Inhibitors (-): RP cycloheptyl methylphosphonyl thiocholine (phosphonylates the enzyme, wild-type enzyme and mutant enzymes can only poorly be reactivated by 1-(2'-hydroxyiminomethyl-1'-pyridinium)-3-(4''-carbamoyl-1''-pyridinium)-2-oxapropane dichloride or 2-(hydroxyiminomethyl)-1-methylpyridinium iodide); RP-3,3-dimethylbutyl methylphosphonyl thiocholine (phosphonylates the enzyme, wild-type enzyme and mutant enzymes can only poorly be reactivated by 1-(2'-hydroxyiminomethyl-1'-pyridinium)-3-(4''-carbamoyl-1''-pyridinium)-2-oxapropane dichloride or 2-(hydroxyiminomethyl)-1-methylpyridinium iodide); RP-isopropyl methylphosphonyl thiocholine (phosphonylates the enzyme, wild-type enzyme and mutant enzymes can be partially reactivated by 1-(2'-hydroxyiminomethyl-1'-pyridinium)-3-(4''-carbamoyl-1''-pyridinium)-2-oxapropane dichloride or 2-(hydroxyiminomethyl)-1-methylpyridinium iodide); SP-3,3-dimethylbutyl methylphosphonyl thiocholine (phosphonylates the enzyme, wild-type enzyme and mutant enzymes can be partially reactivated by 1-(2'-hydroxyiminomethyl-1'-pyridinium)-3-(4''-carbamoyl-1''-pyridinium)-2-oxapropane dichloride or 2-(hydroxyiminomethyl)-1-methylpyridinium iodide); SP-cycloheptyl methylphosphonyl thiocholine (phosphonylates the enzyme, wild-type enzyme and mutant enzymes can be partially reactivated by 1-(2'-hydroxyiminomethyl-1'-pyridinium)-3-(4''-carbamoyl-1''-pyridinium)-2-oxapropane dichloride or 2-(hydroxyiminomethyl)-1-methylpyridinium iodide); SP-isopropyl methylphosphonyl thiocholine (phosphonylates the enzyme, wild-type enzyme and mutant enzymes can be partially reactivated by 1-(2'-hydroxyiminomethyl-1'-pyridinium)-3-(4''-carbamoyl-1''-pyridinium)-2-oxapropane dichloride or 2-(hydroxyiminomethyl)-1-methylpyridinium iodide)
Variants: F295L/F297I/Y337A (mutant enzyme can be partially reactivated after phosphonylation); F295L/Y337A (mutant enzyme can be partially reactivated after phosphonylation); F297I/Y337A (mutant enzyme can be partially reactivated after phosphonylation); Y337A (reactivation of mutant enzyme after phosphonylation with RP-3,3-dimethylbutyl methylphosphonyl thiocholine with 1-(2'-hydroxyiminomethyl-1'-pyridinium)-3-(4''-carbamoyl-1''-pyridinium)-2-oxapropane dichloride or 2-(hydroxyiminomethyl)-1-methylpyridinium iodide is better than reactivation of wild-type enzyme); Y337A/F338A (mutant enzyme can be partially reactivated after phosphonylation)

Golicnik, M.; Stojan, J. Multi-step analysis as a tool for kinetic parameter estimation and mechanism discrimination in the reaction between tight-binding fasciculin 2 and electric eel acetylcholinesterase (2002), Biochim. Biophys. Acta, 1597, 164-172.
Organisms: Electrophorus electricus
Protein: electric eel
Natural substrates and products: acetylcholine + H2O -> choline + acetate
Substrates and products: complex with fasciculin-2 exhibits hydrolytic activity in a buryrylcholinesterase-like kinetics, the switch appears to be a consequence of steric obstruction, but also the consequence of subtle rapid conformational changes around the catalytic site
Inhibitors (-): fasciculin-2 (potent inhibitor)
Ki: 0.33-0.36 mM for fasciculin-2 (23°C, pH 8)

Zatta, P.; Ibn-Lkhayat-Idrissi, M.; Zambenedetti, P.; Kilyen, M.; Kiss, T. In vivo and in vitro effects of aluminum on the activity of mouse brain acetylcholinesterase (2002), Brain Res. Bull., 59, 41-45.
Organisms: Mus musculus
Substrates and products: acetylthiocholine + H2O -> acetate + thiocholine
Metals and ions: aluminium chloride (activates the enzyme in vitro and in vivo after oral treatment)
Activators (+): aluminium lactate (activates the enzyme in vitro and in vivo after oral treatment)
KM: 0.46 mM for acetylthiocholine (pH 7.5, 37°C, addition of aluminium lactate during measurement of activity); 0.61 mM for acetylthiocholine (pH 7.5, 37°C, addition of AlCl3 during measurement of activity); 1 mM for acetylthiocholine (pH 7.5, 37°C, after treatment with aluminium lactate for 3 months); 1.16 mM for acetylthiocholine (pH 7.5, 37°C, after treatment with AlCl3 for 3 months); 2.5 mM for acetylthiocholine (pH 7.5, 37°C addition of sodium lactate during measurement of activity); 2.5 mM for acetylthiocholine (pH 7.5, 37°C, addition of NaCl during measurement of activity); 2.5 mM for acetylthiocholine (pH 7.5, 37°C, after treatment with NaCl for 3 months); 2.5 mM for acetylthiocholine (pH 7.5, 37°C, after treatment with sodium lactate for 3 months)
Source tissue: brain

Talesa, V.; Romani, R.; Antognelli, C.; Giovannini, E.; Rosi, G. Soluble and membrane-bound acetylcholinesterases in Mytilus galloprovincialis (Pelecypoda: Filibranchia) from the northern Adriatic sea (2001), Chem. Biol. Interact., 134, 151-166.
Organisms: Mytilus galloprovincialis
Protein: mussel
Substrates and products: acetylthiocholine + H2O -> thiocholine + acetate (best substrate); propionylthiocholine + H2O -> thiocholine + propionate (good substrate)
Inhibitors (-): 1,5-bis(4-allyldimethylammoniumphenyl)-pentan-3-one dibromide (i.e. BW284c51, complete inhibition of SS ChE at 0.1 mM, complete inhibition of DS ChE at 0.1-0.01 mM); eserine (slight inhibition); paraoxon (does not inhibit SS ChE, completely inhibits DS ChE at 1 mM)
Specific activity: 13.2-57.1 µmol/min/mg (mussels collected at different sites of the Adriatic sea)
Source tissue: hemolymph
Molecular weight: 68000 Da (SDS-PAGE)
Purification: SS ChE form: two spontaneously soluble isoforms forms A and B, DS ChE form: detergent soluble

Kluge, W.H.; Kluge, H.H.; Hochstetter, A.; Vollandt, R.; Seidel, F.; Venbrocks, R. Acetylcholinesterase in lumbar and ventricular cerebrospinal fluid (2001), Clin. Chim. Acta, 305, 55-63.
Organisms: Homo sapiens
Localisation: soluble
Source tissue: cerebrospinal fluid (from patients with cerebral tumor, cerebral haemorrhage, bacterial meningitis and encephalitis, hydrocephalus)

Sanchez-Hernandez, J.C.; Sanchez, B.M. Lizard cholinesterases as biomarkers of pesticide exposure: Enzymological characterization (2002), Environ. Toxicol. Chem., 21, 2319-2325.
Organisms: Gallotia galloti
Protein: lizard
Substrates and products: acetylcholine iodide + H2O -> acetate + choline iodide
Inhibitors (-): no substrate inhibition up to 17 mM acetylcholine iodide
KM: 0.0123 mM for acetylcholine iodide (pH 7.6, 25°C)
Source tissue: brain (high activity); serum
pH optimum: 7.5-8

Saxena, A.; Fedorko, J.M.; Vinayaka, C.R.; Medhekar, R.; Radic, Z.; Taylor, P.; Lockridge, O.; Doctor, B.P. Aromatic amino-acid residues at the active and peripheral anionic sites control the binding of E2020 (Aricept) to cholinesterases (2003), Eur. J. Biochem., 270, 4447-4458.
Organisms: Mus musculus, Tetronarce californica
Substrates and products: acetylthiocholine + H2O -> thiocholine + acetate [Tetronarce californica]; butyrylthiocholine + H2O -> thiocholine + butyrate [Mus musculus]
Inhibitors (-): (R,S)-1-benzyl-4-[(5,6-dimethoxy-1-indanon)-2-yl]methylpiperidine hydrochloride (E2020, acetylcholinesterase inhibitor used in treatment of Alzheimer's diaease, inhibition kinetics) [Mus musculus]; (R,S)-1-benzyl-4-[(5,6-dimethoxy-1-indanon)-2-yl]methylpiperidine hydrochloride (E2020, acetylcholinesterase inhibitor used in treatment of Alzheimer's diaease, interacts with the active site and the peripheral anionic site of the enzyme) [Tetronarce californica]
Ki: 0.0000004 mM for (R,S)-1-benzyl-4-[(5,6-dimethoxy-1-indanon)-2-yl]methylpiperidine hydrochloride (pH 8, 25°C, Y337A mutant) [Mus musculus]; 0.0000005 mM for (R,S)-1-benzyl-4-[(5,6-dimethoxy-1-indanon)-2-yl]methylpiperidine hydrochloride (pH 8, 25°C, Y337F mutant) [Mus musculus]; 0.0000022 mM for (R,S)-1-benzyl-4-[(5,6-dimethoxy-1-indanon)-2-yl]methylpiperidine hydrochloride (pH 8, 25°C, wild-type enzyme) [Mus musculus]; 0.0000031 mM for (R,S)-1-benzyl-4-[(5,6-dimethoxy-1-indanon)-2-yl]methylpiperidine hydrochloride (pH 8, 25°C) [Tetronarce californica]; 0.00002 mM for (R,S)-1-benzyl-4-[(5,6-dimethoxy-1-indanon)-2-yl]methylpiperidine hydrochloride (pH 8, 25°C, Y124Q mutant) [Mus musculus]; 0.00002 mM for (R,S)-1-benzyl-4-[(5,6-dimethoxy-1-indanon)-2-yl]methylpiperidine hydrochloride (pH 8, 25°C, Y72N mutant) [Mus musculus]; 0.000027 mM for (R,S)-1-benzyl-4-[(5,6-dimethoxy-1-indanon)-2-yl]methylpiperidine hydrochloride (pH 8, 25°C, F295L mutant) [Mus musculus]; 0.00007 mM for (R,S)-1-benzyl-4-[(5,6-dimethoxy-1-indanon)-2-yl]methylpiperidine hydrochloride (pH 8, 25°C, F297I mutant) [Mus musculus]; 0.00069 mM for (R,S)-1-benzyl-4-[(5,6-dimethoxy-1-indanon)-2-yl]methylpiperidine hydrochloride (pH 8, 25°C, W86A mutant) [Mus musculus]; 0.0032 mM for (R,S)-1-benzyl-4-[(5,6-dimethoxy-1-indanon)-2-yl]methylpiperidine hydrochloride (pH 8, 25°C, W286A mutant) [Mus musculus]; 0.0051 mM for (R,S)-1-benzyl-4-[(5,6-dimethoxy-1-indanon)-2-yl]methylpiperidine hydrochloride (pH 8, 25°C, D74N mutant) [Mus musculus]; 0.0087 mM for (R,S)-1-benzyl-4-[(5,6-dimethoxy-1-indanon)-2-yl]methylpiperidine hydrochloride (pH 8, 25°C, Y72N/Y124N/W286R mutant) [Mus musculus]
Variants: D74N (altered Ki for E2020) [Mus musculus]; F295L (altered Ki for E2020) [Mus musculus]; F297I (altered Ki for E2020) [Mus musculus]; W286A (altered Ki for E2020) [Mus musculus]; W86A (altered Ki for E2020) [Mus musculus]; Y124Q (altered Ki for E2020) [Mus musculus]; Y337A (altered Ki for E2020) [Mus musculus]; Y337F (altered Ki for E2020) [Mus musculus]; Y72N (altered Ki for E2020) [Mus musculus]; Y72N/Y124N/W286R (altered Ki for E2020) [Mus musculus]

Plageman, L.R.; Pauletti, G.M.; Skau, K.A. Characterization of acetylcholinesterase in Caco-2 cells (2002), Exp. Biol. Med., 227, 480-486.
Organisms: Homo sapiens
Substrates and products: acetyl-beta-methylthiocholine + H2O -> beta-methylthiocholine + acetate; acetylthiocholine + H2O -> thiocholine + acetate (best substrate); butyrylthiocholine + H2O -> thiocholine + butyrate; propionylthiocholine + H2O -> thiocholine + propionate
Inhibitors (-): 1,5-bis(4-allyldimethylammoniumphenyl)-pentan-3-one dibromide (i.e. BW284c51); Echothiophate (99% inhibition of detergent-soluble enzyme activity at 0.001 mM, does not inhibit the soluble enzyme)
Localisation: plasma membrane (active site faces the external fluid)
Source tissue: Caco-2 cell (well-differentiated colonic adenocarcinoma cell line)

Joshi, P.; Singh, B.P. Purification and characterization of a cholinesterase from Haemonchus contortus (2000), Indian J. Biochem. Biophys., 37, 192-197.
Organisms: Haemonchus contortus
Protein: blood-sucking stomach worm of domestic animals
Substrates and products: acetylcholine iodide + H2O -> acetate + choline iodide
Metals and ions: Mg2+ (omission leads to a 20% decrease in activity)
Inhibitors (-): acetylcholine iodide (substrate inhibition above 4 mM); neostigmine (about 60% inhibition at 0.02 mM); phenylmethylsulfonyl fluoride (about 60% inhibition at 0.5 mM); physostigmine (about 50% inhibition at 0.02 mM); Sodium fluoride (about 60% inhibition at 0.5 mM)
Specific activity: 2293 µmol/min/mg
Molecular weight: 144000 Da (SDS-PAGE)
Thermal stability: 60 °C (60% loss of activity after 5 min)
Storage: 4°C, stable for several weeks

Gao, J.R.; Zhu, K.Y. An acetylcholinesterase purified from the greenbug (Schizaphis graminum) with some unique enzymological and pharmacological characteristics (2001), Insect Biochem. Mol. Biol., 31, 1095-1104.
Organisms: Schizaphis graminum
Protein: greenbug
Natural substrates and products: acetylcholine + H2O -> choline + acetate
Substrates and products: acetyl-(beta-methyl)thiocholine + H2O -> (beta-methyl)thiocholine + acetate; acetylthiocholine + H2O -> thiocholine + acetate; propionylthiocholine + H2O -> thiocholine + propionate; S-butyrylthiocholine + H2O -> thiocholine + butyrate
Inhibitors (-): 1,5-bis(4-allyldimethylammoniumphenyl)-pentan-3-one dibromide (i.e. BW284c51, 98% inhibition at 0.01 mM); eserine (98% inhibition at 0.01 mM); ethopropazine (7% inhibition at 0.01 mM)
KM: 0.031 mM for propionylthiocholine; 0.0334 mM for S-butyrylthiocholine; 0.0576 mM for acetylthiocholine; 0.061 mM for acetyl-(beta-methyl)thiocholine
Subunits: x * 72000, SDS-PAGE
Molecular weight: 72000 Da (x * 72000, SDS-PAGE); 129000 Da (gel filtration)
pI: 6.3-6.8 (three isoforms: 1 major form with pI 7.3 and 2 minor forms with pI 6.3 and pI 7.1, isoelectric focusing); 7.1 (three isoforms: 1 major form with pI 7.3 and 2 minor forms with pI 6.3 and pI 7.1, isoelectric focusing); 7.3-7.4 (three isoforms: 1 major form with pI 7.3 and 2 minor forms with pI 6.3 and pI 7.1, isoelectric focusing)

Gomez, J.L.; Nieto-Ceron, S.; Campoy, F.J.; Munoz-Delgado, E.; Vidal, C.J. Purification and properties of hydrophilic dimers of acetylcholinesterase from mouse erythrocytes (2003), Int. J. Biochem. Cell Biol., 35, 1109-1118.
Organisms: Mus musculus
Natural substrates and products: acetylcholine + H2O -> choline + acetate
Specific activity: 7700 µmol/min/mg
Source tissue: erythrocyte
Post-translational modification: glycoprotein
Subunits: dimer (sedimentation analysis)
Molecular weight: 66000 Da (monomer, SDS-PAGE)

Kua, J.; Zhang, Y.; McCammon, J.A. Studying enzyme binding specificity in acetylcholinesterase using a combined molecular dynamics and multiple docking approach (2002), J. Am. Chem. Soc., 124, 8260-8267.
Organisms: Mus musculus
Reaction and mechanism: acetylcholine + H2O = choline + acetate (mechanism)
Natural substrates and products: acetylcholine + H2O -> choline + acetate
Substrates and products: acetylcholine + H2O -> choline + acetate (esteratic and anionic subsites act together to achieve substrate binding specificity)

Boyd, A.E.; Marnett, A.B.; Wong, L.; Taylor, P. Probing the active center gorge of acetylcholinesterase by fluorophores linked to substituted cysteines (2000), J. Biol. Chem., 275, 22401-22408.
Organisms: Mus musculus
Natural substrates and products: acetylcholine + H2O -> choline + acetate
Inhibitors (-): fasciculin (inhibits catalysis peripherally by sealing the mouth of the active center gorge); trifluoroacetophenone (inhibits Y124C mutant slower than the wild-type enzyme)
KM: 0.046 mM for Acetylcholine (wild-type); 0.058 mM for Acetylcholine (H287C mutant); 0.058 mM for Acetylcholine (Y124C-SO3- mutant); 0.059 mM for Acetylcholine (A262C mutant); 0.059 mM for Acetylcholine (Y124C-benzyl mutant); 0.065 mM for Acetylcholine (Y124C mutant); 0.28 mM for Acetylcholine (Y124C-acrylodan mutant); 1.13 mM for Acetylcholine (Y124C-N(Ch3)3+ mutant); 2.36 mM for Acetylcholine (Y124C-NH3+ mutant)
kcat: 95 s-1 for Acetylcholine (Y124C-acrylodan mutant); 1330 s-1 for Acetylcholine (Y124C-benzyl mutant); 1333 s-1 for Acetylcholine (Y124C-benzyl mutant); 1850 s-1 for Acetylcholine (Y124C-N(Ch3)3+ mutant); 2130 s-1 for Acetylcholine (Y124C-SO3- mutant); 2133 s-1 for Acetylcholine (Y124C-SO3- mutant); 2330 s-1 for Acetylcholine (wild-type); 2333 s-1 for Acetylcholine (wild-type); 2367 s-1 for Acetylcholine (Y124C mutant); 2370 s-1 for Acetylcholine (Y124C mutant); 2730 s-1 for Acetylcholine (A262C mutant); 2733 s-1 for Acetylcholine (A262C mutant); 3000 s-1 for Acetylcholine (H287C mutant); 4350 s-1 for Acetylcholine (Y124C-NH3+ mutant)
Variants: A262C (mutant retains hydrolytic activity); H287C (mutant retains hydrolytic activity); Y124C (mutant retains hydrolytic activity); Y124C-acrylodan (mutant retains hydrolytic activity); Y124C-benzyl (mutant retains hydrolytic activity); Y124C-N(CH3)3+ (mutant with increased Km); Y124C-NH3+ (mutant with increased Km); Y124C-SO3- (mutant retains hydrolytic activity)

Shi, J.; Boyd, A.E.; Radic, Z.; Taylor, P. Reversibly bound and covalently attached ligands induce conformational changes in the omega loop, Cys69-Cys96, of mouse acetylcholinesterase (2001), J. Biol. Chem., 276, 42196-42204.
Organisms: Mus musculus
Substrates and products: acetylthiocholine iodide + H2O -> thiocholine iodide + acetate
Inhibitors (-): 1,5-bis(4-allyldimethylammoniumphenyl)-pentan-3-one dibromide; edrophonium; fasciculin; O-O-dimethyl-O-(2,2-dichlorovinyl)phosphate (phosphorylates the active site serine)
KM: 0.054 mM for acetylthiocholine iodide (wild-type enzyme); 0.057 mM for acetylthiocholine iodide (E81C mutant); 0.058 mM for acetylthiocholine iodide (H287C mutant); 0.059 mM for acetylthiocholine iodide (A262C mutant); 0.065 mM for acetylthiocholine iodide (Y124C mutant); 0.097 mM for acetylthiocholine iodide (L76C mutant); 0.19 mM for acetylthiocholine iodide (E84C mutant)
kcat: 2330 s-1 for acetylthiocholine iodide (Y124C mutant); 2333 s-1 for acetylthiocholine iodide (Y124C mutant); 2667 s-1 for acetylthiocholine iodide (wild-type enzyme); 2667 s-1 for acetylthiocholine iodide (A262C mutant); 2667 s-1 for acetylthiocholine iodide (E81C mutant); 2670 s-1 for acetylthiocholine iodide (wild-type enzyme); 2670 s-1 for acetylthiocholine iodide (A262C mutant); 2670 s-1 for acetylthiocholine iodide (E81C mutant); 3000 s-1 for acetylthiocholine iodide (H287C mutant); 3000 s-1 for acetylthiocholine iodide (L76C mutant); 3167 s-1 for acetylthiocholine iodide (E84C mutant); 3170 s-1 for acetylthiocholine iodide (E84C mutant)
Variants: A262C (kinetics similar to wild-type enzyme, association and dissociation rate of fasciculin similar to wild type enzyme); E81C (kinetics similar to wild-type enzyme); E84C (4fold increased Km, 2fold increase in Kd for edrophonium binding, 18fold increase for 1,5-bis(4-allyldimethylammoniumphenyl)-pentan-3-one dibromide binding); H287C (kinetics similar to wild-type enzyme, association and dissociation rate of fasciculin similar to wild type enzyme); L76C (kinetics similar to wild-type enzyme); Y124C (kinetics similar to wild-type enzyme, association and dissociation rate of fasciculin similar to wild type enzyme)
Cloning: truncated form terminated at position 548, expressed in HEK-293 cells